Candidate Homo sapiens genes, from OCR of the figure and alias matching: THRA, THRB, DIO1, DIO3

Caption: Thyroid hormone receptors and their signaling mechanisms in liver fibrosis. (A) Thyroid hormone receptors (TRα and TRβ) (B) Transcriptional Regulation (C) Non-Genomic Signaling Pathways
Paper: Navigating thyroid hormone signaling in liver fibrosis: mechanisms and clinical implications. Cunsi Ye, et al. J Endocrinol Invest. 2026 Mar 3;49(5). PMC13083374, F1
Pathway figure: Thyroid hormone receptors and their signaling mechanisms in liver fibrosis
